desulfo-A47934 sulfotransferase
Rhea reaction RHEA:40227

Enzyme classification: EC 2.8.2.36, desulfo-A47934 sulfotransferase
Equation: desulfo-A47934 + 3'-phosphoadenylyl sulfate = A47934 + adenosine 3',5'-bisphosphate + H(+)
Left side:
- desulfo-A47934 [A41030A(1−)]: CHEBI:76894; formula C58H43Cl3N7O18, charge -1; SMILES [NH3+][C@H]1C(=O)N[C@H]2Cc3ccc(c(Cl)c3)Oc3cc4cc(c3[O-])Oc3ccc(cc3Cl)[C@@H](O)[C@@H]3NC(=O)[C@H](NC(=O)[C@@H]4NC(=O)[C@@H](NC2=O)c2cc(O)cc(c2)Oc2cc1ccc2O)c1cc(Cl)c(O)c(c1)-c1c(O)cc(O)cc1[C@H](C(=O)[O-])NC3=O
- 3'-phosphoadenylyl sulfate [3'-phosphonato-5'-adenylyl sulfate(4−)]: CHEBI:58339; formula C10H11N5O13P2S, charge -4; SMILES Nc1ncnc2c1ncn2[C@@H]1O[C@H](COP(=O)([O-])OS(=O)(=O)[O-])[C@@H](OP(=O)([O-])[O-])[C@H]1O
Right side:
- A47934 [A47934(2−)]: CHEBI:76892; formula C58H42Cl3N7O21S, charge -2; SMILES [NH3+][C@H]1C(=O)N[C@H]2Cc3ccc(c(Cl)c3)Oc3cc4cc(c3[O-])Oc3ccc(cc3Cl)[C@@H](O)[C@@H]3NC(=O)[C@H](NC(=O)[C@@H]4NC(=O)[C@@H](NC2=O)c2cc(O)cc(c2)Oc2cc1ccc2OS(=O)(=O)[O-])c1cc(Cl)c(O)c(c1)-c1c(O)cc(O)cc1[C@H](C(=O)[O-])NC3=O
- adenosine 3',5'-bisphosphate [adenosine 3',5'-bismonophosphate(4−)]: CHEBI:58343; formula C10H11N5O10P2, charge -4; SMILES Nc1ncnc2c1ncn2[C@@H]1O[C@H](COP(=O)([O-])[O-])[C@@H](OP(=O)([O-])[O-])[C@H]1O
- H(+) [hydron]: CHEBI:15378; formula H, charge 1; SMILES [H+]
Reaction SMILES (left to right): [NH3+][C@H]1C(=O)N[C@H]2CC3=CC(Cl)=C(C=C3)OC3=CC4=CC(=C3[O-])OC3=CC=C(C=C3Cl)[C@@H](O)[C@@H]3NC(=O)[C@H](NC(=O)[C@@H]4NC(=O)[C@@H](NC2=O)C2=CC(=CC(O)=C2)OC2=CC1=CC=C2O)C1=CC(Cl)=C(O)C(=C1)C1=C(C=C(O)C=C1O)[C@H](C(=O)[O-])NC3=O.NC1=NC=NC2=C1N=CN2[C@@H]1O[C@H](COP(=O)([O-])OS(=O)(=O)[O-])[C@@H](OP(=O)([O-])[O-])[C@H]1O>>[NH3+][C@H]1C(=O)N[C@H]2CC3=CC(Cl)=C(C=C3)OC3=CC4=CC(=C3[O-])OC3=CC=C(C=C3Cl)[C@@H](O)[C@@H]3NC(=O)[C@H](NC(=O)[C@@H]4NC(=O)[C@@H](NC2=O)C2=CC(=CC(O)=C2)OC2=CC1=CC=C2OS(=O)(=O)[O-])C1=CC(Cl)=C(O)C(=C1)C1=C(C=C(O)C=C1O)[C@H](C(=O)[O-])NC3=O.NC1=NC=NC2=C1N=CN2[C@@H]1O[C@H](COP(=O)([O-])[O-])[C@@H](OP(=O)([O-])[O-])[C@H]1O.[H+]
Status: approved, chemically balanced.
Cross-references: KEGG R10655; MetaCyc RXN-14843

Enzymes curated in Swiss-Prot (1 proteins, 1 organisms):
- Streptomyces toyocaensis: staL, Desulfo-A47934 sulfotransferase (Q8KLM3; experimental; PMID:16492565)

Literature: PMID:16492565, PMID:17329243
